Regulon: SoxR regulon
Organism: Comamonas testosteroni KF-1
Source: RegPrecise 3
Regulator type: Transcription factor
Regulation mode: activator (repressor)
Size: 3 genes in 2 operons
Method: comparative genomics reconstruction; positions are relative to the first gene's start codon
Biological process: Superoxide stress response
Effector: Paraquat
Regulator family: MerR
Regulator locus tag: CtesDRAFT_3229
Regulog: SoxR - Comamonadaceae

Regulated operons:
Operon PF01042-PF07690
  Site: ACCTCAAGCTTAGTTGAGGT at -99 (score 6.5)
  PF01042 (CtesDRAFT_3230): Endoribonuclease L-PSP
  PF07690 (CtesDRAFT_3231): Permease of the major facilitator superfamily
Operon soxR
  Site: ACCTCAACTAAGCTTGAGGT at -32 (score 6.5)
  soxR (CtesDRAFT_3229): Redox-sensitive transcriptional activator, MerR family
